Relations of Homo sapiens CYTH2 in Comparative Toxicogenomics Database, through Pathway Commons
This database curates links between chemicals and genes. Its gene-to-gene pairs are inferred by rule, often only because both genes are linked to the same chemical, so the cited papers may not show a direct effect.

CYTH2 has its expression controlled by NOG [PMID 27188386].
CYTH2 is affected by 17beta-estradiol [PMID 31614463]; Delta(9)-tetrahydrocannabinol [PMID 29691375]; N(alpha)-methyl-L-tryptophan [PMID 31054353]; Zinc deficiency [PMID 18593933]; cadmium dichloride [PMID 12160620]; cisplatin [PMID 27392435, 27594783]; coumestrol [PMID 19167446]; cyclosporin A [PMID 20106945, 25562108]; dorsomorphin [PMID 27188386]; doxorubicin [PMID 29803840]; ethyl methanesulfonate [PMID 23649840]; methyl methanesulfonate [PMID 23649840]; ozone [PMID 35430440]; paracetamol [PMID 22230336, 26690555, 29067470]; sunitinib [PMID 31533062]; temozolomide [PMID 31758290]; urethane [PMID 28818685]; valproic acid [PMID 20546886, 22083351, 23179753, 24383497, 25979313, 26272509 and 3 more]; vorinostat [PMID 27188386].